Relations of Homo sapiens TSPOAP1 in Comparative Toxicogenomics Database, through Pathway Commons
This database curates links between chemicals and genes. Its gene-to-gene pairs are inferred by rule, often only because both genes are linked to the same chemical, so the cited papers may not show a direct effect.

TSPOAP1 has its expression controlled by NOG [PMID 27188386].
TSPOAP1 has its state changed by CXCL8 [PMID 25435355, 28238931]; HSPA1A [PMID 25435355, 31730894].
TSPOAP1 is affected by 17beta-estradiol [PMID 22574217]; Arsenic Trioxide [PMID 25424538]; Licochalcone B [PMID 33647349]; N(alpha)-methyl-L-tryptophan [PMID 31054353]; N-Nitrosopyrrolidine [PMID 32234424]; S-(1,2-dichlorovinyl)-L-cysteine [PMID 35811015]; acrylamide [PMID 28959563, 32763439]; alpha phellandrene [PMID 25075043]; aristolochic acid A [PMID 33212167]; benzo[a]pyrene [PMID 25435355, 27901495, 32234424]; dorsomorphin [PMID 27188386]; doxorubicin [PMID 29803840]; hydroquinone O-beta-D-glucopyranoside [PMID 17103032]; lipopolysaccharide [PMID 35811015]; methylmercury chloride [PMID 28001369]; mycophenolic acid [PMID 24356939]; ochratoxin A [PMID 24356939]; panobinostat [PMID 26272509, 27188386]; phenylmercury acetate [PMID 27188386]; sulforaphane [PMID 26833863]; trichostatin A [PMID 24935251]; valproic acid [PMID 23179753, 24383497, 26272509, 27188386, 28001369].